Organism: Mus musculus
Source: miRTarBase
Content: experimentally tested microRNA to target interactions; genes are those of the organism named

Weak evidence from HITS-CLIP聽, PMID 24038734 (1):
Nanos1

microRNA: hsa-miR-6884-3p
